Target: hsa-miR-372-5p
Organism: Homo sapiens
Identifier: MIMAT0026484

Regulation collected from pathway and interaction resources:
TWIST1 (Twist-related protein 1) induces transcription of hsa-miR-372-5p [TransmiR; PMID 20154725, 26196741]
CTNNB1 (Catenin beta-1) induces transcription of hsa-miR-372-5p [TransmiR; PMID 22020335]
HIF1A (Hypoxia-inducible factor 1-alpha) induces transcription of hsa-miR-372-5p [TransmiR; PMID 20154725]
LEF1 (Lymphoid enhancer-binding factor 1) induces transcription of hsa-miR-372-5p [TransmiR; PMID 22020335]
MYC (Myc proto-oncogene protein) induces transcription of hsa-miR-372-5p [TransmiR; PMID 21059911]
YY1 (Transcriptional repressor protein YY1) represses transcription of hsa-miR-372-5p [TransmiR; PMID 24991827]